EC 1.1.1.188: prostaglandin-F synthase (BRENDA) (part 4 of 5)
Reaction: (5Z,13E)-(15S)-9alpha,11alpha,15-trihydroxyprosta-5,13-dienoate + NADP+ = (5Z,13E)-(15S)-9alpha,15-dihydroxy-11-oxoprosta-5,13-dienoate + NADPH + H+

Protein in Rattus norvegicus: two isozymes, lung-type and liver-type [Suzuki-Yamamoto 2000]; studied in [Goh 1987, Watanabe 1981]; isozymes: 1 soluble not-inducible and 1 membraneous inducible by lipopolysaccharides [Nakashima 2003]; male Wistar rats [Suzuki-Yamamoto 2003]; two isozymes in lung and liver [Watanabe 2002]; male and female Wistar rats [Suzuki-Yamamoto 2009]
Reaction and mechanism in Rattus norvegicus: (5Z,13E)-(15S)-9alpha,11alpha,15-trihydroxyprosta-5,13-dienoate + NADP+ = (5Z,13E)-(15S)-9alpha,15-dihydroxy-11-oxoprosta-5,13-dienoate + NADPH + H+ (Tyr55 is critical for the reaction, the reactions with different substrates might follow different mechanisms) [Watanabe 2002]
Natural substrates and products in Rattus norvegicus: (5Z,13E)-(15S)-9alpha,15-dihydroxy-11-oxoprosta-5,13-dienoate + NADPH -> (5Z,13E)-(15S)-9alpha,11alpha,15-trihydroxyprosta-5,13-dienoate + NADP+ (prostaglandin F2alpha exhibits contraction of smooth muscles in the uterus, brochus trachea, luteolysis, the initiation of partutition and pain transmission) [Suzuki-Yamamoto 2000]; enzyme interacts with cyclooxygenase 1 and 2, isozyme PGFS-I interacts predominantly with cyclooxygenase 2, i.e. COX-2 [Nakashima 2003]; prostaglandin H2 + NADPH + H+ -> prostaglandin F2alpha + NADP+ [Nakashima 2003, Suzuki-Yamamoto 2003]; prostaglandin H2 + NADPH + H+ -> 9alpha,11beta-prostaglandin F2 + NADP+ [Suzuki-Yamamoto 2003]; prostaglandin D2 + NADPH + H+ -> prostaglandin 9alpha,11beta-F2 + NADP+ (product: product is involved in bronchial, vascular, and arterial smooth muscle contraction, product inhibits platelet aggregation and activates urinary excretion) [Watanabe 2002]; prostaglandin H2 + NADPH + H+ -> prostaglandin D2 + NADP+ [Watanabe 2002]
Substrates and products in Rattus norvegicus: (5Z,13E)-(15S)-9alpha,15-dihydroxy-11-oxoprosta-5,13-dienoate + NADPH -> (5Z,13E)-(15S)-9alpha,11alpha,15-trihydroxyprosta-5,13-dienoate + NADP+ [Suzuki-Yamamoto 2000, Watanabe 1981]; 9,10-phenanthrenequinone + NADPH -> ? (i.e. PQ) [Watanabe 2002]; prostaglandin D2 + NADPH + H+ -> prostaglandin 9alpha,11beta-F2 + NADP+ (product: i.e. 11-epi PGF2alpha) [Watanabe 2002]; prostaglandin H2 + NADPH + H+ -> prostaglandin F2alpha + NADP+ (enzyme also shows PGH2 9-,11-endoperoxide reductase activity) [Watanabe 2002]
Cofactors in Rattus norvegicus: NADPH [Suzuki-Yamamoto 2000, Watanabe 1981, Nakashima 2003]; NADPH (no NADPH-generating system required) [Goh 1987]; NADH (with NADH as cofactor no activity observed) [Watanabe 1981]; NADPH (dependent on) [Watanabe 2002]
Activators (+) in Rattus norvegicus: no thiol required for activity [Goh 1987]; lipopolysaccharide (induces the membrane-associated isozyme) [Nakashima 2003]
Inhibitors (-) in Rattus norvegicus: 9,10-phenanthrenequinone (competitive inhibition of the PGD2 11-ketoreductase activity, not of PGH2 9-,11-endoperoxide reductase activity) [Watanabe 2002]
KM in Rattus norvegicus: 0.067 mM for NADPH [Watanabe 1981]; 2 mM for Prostaglandin D2 [Watanabe 1981]
Localisation in Rattus norvegicus: cytosol [Suzuki-Yamamoto 2000, Goh 1987, Watanabe 1981, Watanabe 2002]; cytosol (not-inducible isozyme) [Nakashima 2003]; membrane (inducible isozyme m-PGFS) [Nakashima 2003]
Source tissue in Rattus norvegicus: spinal cord (neuronal dendrites and somata of gray matter) [Suzuki-Yamamoto 2000]; eye (anterior uveal and scleral complex) [Goh 1987]; adrenal gland [Watanabe 1981]; heart [Watanabe 1981]; lung [Watanabe 1981, Watanabe 2002]; stomach [Watanabe 1981]; macrophage (peritoneal) [Nakashima 2003]; blood vessel (endothel, isozymes PGF synthase I and II) [Suzuki-Yamamoto 2003]; endothelium (isozyme PGF synthase I in endothelial cells of the whole area of the spinal cord, and isozyme PGF synthase II in endothelial cells of the blood vessels only) [Suzuki-Yamamoto 2003]; ependymal cell (isozyme PGF synthase II) [Suzuki-Yamamoto 2003]; immunocytochemical localization study [Suzuki-Yamamoto 2003]; neuron (dendrites and somata, isozyme PGF synthase I) [Suzuki-Yamamoto 2003]; spinal cord (isozymes PGF synthase I and II) [Suzuki-Yamamoto 2003]; tanycyte (isozyme PGF synthase II) [Suzuki-Yamamoto 2003]; liver [Watanabe 2002]; spinal cord (colocalization of prostaglandin F2alpha receptor FP and PGFS I) [Suzuki-Yamamoto 2009]
Variants in Rattus norvegicus: Y55F (complete elimination of PGD2, and PQ reductase activities, 27fold stimulation of PGH2 reductase activity) [Watanabe 2002]
Subunits in Rattus norvegicus: monomer (1 * 36666, lung enzyme, sequence calculation) [Watanabe 2002]
Molecular weight in Rattus norvegicus: 36700 Da (Western blot with antibody staining) [Suzuki-Yamamoto 2000]; 36666 Da (1 * 36666, lung enzyme, sequence calculation) [Watanabe 2002]; 36670 Da (lung enzyme, sequence calculation) [Watanabe 2002]
pH optimum in Rattus norvegicus: 8 (assay at) [Nakashima 2003]
Temperature optimum in Rattus norvegicus: 24 °C (assay at) [Nakashima 2003]
Purification in Rattus norvegicus: enzyme from lung, to homogeneity [Watanabe 2002]
Names used in Rattus norvegicus: m-PGFS [Nakashima 2003]; PGF2alpha-synthetic activity [Nakashima 2003]; PGFS [Nakashima 2003, Suzuki-Yamamoto 2003]; PGF synthase I [Suzuki-Yamamoto 2003]; PGF synthase II [Suzuki-Yamamoto 2003]; prostaglandin F synthase I [Suzuki-Yamamoto 2003, Suzuki-Yamamoto 2009]; prostaglandin F synthase II [Suzuki-Yamamoto 2003]; enzyme belongs to the AKR aldo-keto-reductase superfamily [Watanabe 2002]; PGD 11-ketoreductase [Watanabe 2002]; PGD2 11-ketoreductase [Watanabe 2002]; PGF synthase [Watanabe 2002]; PGFS I [Suzuki-Yamamoto 2009]

Protein in Sus scrofa: cyclic and early pregnant sows [Franczak 2004]; akr (Q2TJA5) (several isozymes, e.g. the endometrium-type, the lung-type and the liver-type isozymes) [Waclawik 2006]; PRXL2B (A9CQL8) [Moriuchi 2008]; studied in [Waclawik 2007, Wasielak 2008, Wasielak 2009, Grzesiak 2017]
Natural substrates and products in Sus scrofa: prostaglandin D2 + NADPH + H+ -> prostaglandin 9alpha,11beta-F2 + NADP+ [Franczak 2004]; prostaglandin H2 + NADPH + H+ -> prostaglandin F2alpha + NADP+ [Franczak 2004]
Substrates and products in Sus scrofa: prostaglandin H2 + NADPH + H+ -> prostaglandin F2alpha + NADP+ [Moriuchi 2008]
Cofactors in Sus scrofa: NADPH [Franczak 2004, Moriuchi 2008]; NADP+ [Waclawik 2006]
Activators (+) in Sus scrofa: oxytoxin does not stimulate PGH2 9,11-endoperoxide reductase expression and activity in myometrial tissue of cyclic and early-pregnant sows [Franczak 2004]; Oxytoxin (stimulates enzyme expression and PGD2 11-ketoreductase activity in myometrial tissue of cyclic, but not significantly of early-pregnant, sows, at 0.0001 mM) [Franczak 2004]; ammonium sulfate (activity of the purified recombinant enzyme is stimulated about 4fold by 1.5 M) [Moriuchi 2008]
KM in Sus scrofa: 0.007 mM for prostaglandin H2 [Moriuchi 2008]
kcat in Sus scrofa: 0.2467 s-1 for prostaglandin H2 [Moriuchi 2008]
Specific activity in Sus scrofa: 0.062 µmol/min/mg (PGF synthase activity of the purified enzyme) [Moriuchi 2008]
Function in Sus scrofa: physiological function (prostamide/PGF synthase may play an important functional role in the central nervous system. It directly synthesizes prostamide/PGF2alpha from prostamide/PGH2 better than PGF synthase) [Moriuchi 2008]; physiological function (prostaglandin F2alpha is the main luteolytic factor in pigs and its biosynthesis is catalyzed by prostaglandin F2alpha synthase, PGFS. The enzyme acts via specific seven-transmembrane G protein-coupled receptor (PTGFR) localized in large luteal cells. Intraluteal action of PGF2alpha causes a decrease in steroidogenic capacity and diminished production of progesterone. Intraluteal production of PGF2a is considered to be an important part of the luteolytic machinery) [Grzesiak 2017]
Expression in Sus scrofa: up-regulated (PGFS mRNA in the myometrium increases during pregnancy both in the gravid and the non-gravid uterine horns) [Wasielak 2009]; up-regulated (flutamide, i.e. 2-methyl-N-[4-nitro-30-(trifluoromethyl)-phenyl]propamide, causes upregulation of enzyme PGFS mRNA and protein amount in pregnant female pigs at gestation days 90 and 108, whereas PTGF receptor protein expression is greater in both gestational periods) [Grzesiak 2017]
Localisation in Sus scrofa: microsome (microsomal endometrium-type isozyme) [Waclawik 2006]; cytoplasm [Grzesiak 2017]; on gestation day GD90 enzyme PGFS is immunolocalized in the cytoplasm of large luteal cells only, whereas on GD108, sparse small luteal cells also display positive staining. PTGF receptor shows membranous localization within large luteal cells on both days of pregnancy. Immunohistochemic analysis of enzyme and prostaglandin F2 receptor during geestation, overview [Grzesiak 2017]
Source tissue in Sus scrofa: myometrium (PGH2 9-,11-endoperoxide reductase activity is expressed and active at early pregnant sows, probably also in cyclic sows) [Franczak 2004]; brain [Waclawik 2006]; corpus luteum (high expression level of the lung-type and the microsomal endometrium-type isozymes) [Waclawik 2006]; embryo [Waclawik 2006]; endometrium (from cyclic and pregnant animals, high expression level of the microsomal endometrium-type isozyme, spatiotemporal expression during estrous cycle and early pregnancy) [Waclawik 2006]; heart [Waclawik 2006, Moriuchi 2008]; kidney [Waclawik 2006]; liver (high expression level of the lung-type and the liver-type isozymes) [Waclawik 2006]; lung [Waclawik 2006, Moriuchi 2008]; isozyme expression levels and tissue distribution, overview [Waclawik 2006]; myometrium [Waclawik 2006]; oviduct [Waclawik 2006]; brain (highest activity) [Moriuchi 2008]; eye [Moriuchi 2008]; conceptus (peri- and postimplantation conceptus. Prostaglandin H synthase and prostaglandin E synthase are down-regulated, and prostaglandin G synthase, prostaglandin F synthase and carbonyl reductase/prostaglandin 9-reductase are down-regulated in conceptuses during trophoblasic elongation. After initiation of implantation, expression of prostaglandin G synthase, prostaglandin F synthase and carbonyl reductase/prostaglandin 9-reductase in conceptuses increases and remains higher until days 24-25 of pregnancy) [Waclawik 2007]; corpus luteum (at days 12-14 of pregnancy and the estrous cycle, the expression of prostaglandin E2 synthase, prostaglandin F synthase, and carbonyl reductase/prostaglandin 9-ketoreductase genes and prostaglandin E2 synthase/prostaglandin F synthase ratio are significantly higher in corpora lutea of the pregnant gilts compared to the corpora lutea from the parallel ovaries of the cyclic gilts. There is no difference in expression of prostaglandin E2 synthase, prostaglandin F synthase, and carbonyl reductase/prostaglandin 9-ketoreductase genes and prostaglandin E2 synthase/prostaglandin F synthase ratio between corpora lutea ipsi- and contralateral to the uterine horn with the developing embryos) [Wasielak 2008]; uterus (PGFS mRNA and protein expression in the endometrium does not differ between pregnancy and oestrous cycle but PGFS mRNA in the myometrium increases during pregnancy both in the gravid and the non-gravid uterine horns) [Wasielak 2009]; luteal cell [Grzesiak 2017]; uterine endometrium [Grzesiak 2017]
Subunits in Sus scrofa: x * 36800, approximately, sequence calculation [Waclawik 2006]; dimer [Moriuchi 2008]
Molecular weight in Sus scrofa: 36800 Da (x * 36800, approximately, sequence calculation) [Waclawik 2006]; 20000 Da (immunoprecipitation, Western blot analysis) [Moriuchi 2008]
Cloning in Sus scrofa: DNA and amino acid sequence analysis, expression analysis in endometrium of cyclic and pregnant animals [Waclawik 2006]; expressed in Escherichia coli BL21 cells [Moriuchi 2008]; gene AKR1B1, real-time PCR analysis enzyme expression [Grzesiak 2017]
Purification in Sus scrofa: on Ni2+ column, 102- and 152fold purification of the prostamide F synthase and PGF synthase activities, respectively, achieved from the swine brain (90 g) with a yield of 1.4 and 2%, respectively. Mutants expressed to homogeneity [Moriuchi 2008]
Application in Sus scrofa: medicine (peri- and postimplantation conceptus. Prostaglandin H synthase and prostaglandin E synthase are down-regulated, and prostaglandin G synthase, prostaglandin F synthase and carbonyl reductase/prostaglandin 9-reductase are down-regulated in conceptuses during trophoblasic elongation. After initiation of implantation, expression of prostaglandin G synthase, prostaglandin F synthase and carbonyl reductase/prostaglandin 9-reductase in conceptuses increases and remains higher until days 24-25 of pregnancy) [Waclawik 2007]
Names used in Sus scrofa: PGD2 11-ketoreductase [Franczak 2004]; PGFS [Franczak 2004, Waclawik 2006, Wasielak 2009]; PGH2 9-,11-endoperoxide reductase [Franczak 2004]; prostaglandin F synthase [Franczak 2004, Waclawik 2006]; prostamide/PGF synthase [Moriuchi 2008]; prostamide/prostaglandin F synthase [Moriuchi 2008]; prostaglandin-F2alpha synthase [Wasielak 2009]; prostaglandin F2alpha synthase [Grzesiak 2017]

Protein in Trypanosoma brucei: studied in [Kubata 2000, Okano 2002, Watanabe 2002]
Natural substrates and products in Trypanosoma brucei: prostaglandin H2 + NADPH + H+ -> prostaglandin F2alpha + NADP+ [Okano 2002, Watanabe 2002]
Substrates and products in Trypanosoma brucei: 4-nitrobenzaldehyde + NADPH -> 4-nitrobenzyl alcohol + NADP+ [Kubata 2000]; 9,10-phenanthrenequinone + NADPH -> ? [Kubata 2000, Okano 2002]; prostaglandin H2 + NADPH + H+ -> (5Z,13E)-(15S)-9alpha,11alpha,15-trihydroxyprosta-5,13-dienoate + NADP+ [Kubata 2000]; testosterone + NADPH + H+ -> ? [Kubata 2000]; enzyme does not reduce prostaglandins D2 and E2 [Okano 2002, Watanabe 2002]; prostaglandin H2 + NADPH + H+ -> prostaglandin F2alpha + NADP+ (product: no stereochemic determination/identification of the product) [Watanabe 2002]
Cofactors in Trypanosoma brucei: NADPH [Kubata 2000]; NADPH (dependent on) [Okano 2002, Watanabe 2002]
Inhibitors (-) in Trypanosoma brucei: no inhibition by 9,10-phenanthrenequinone [Watanabe 2002]
KM in Trypanosoma brucei: 0.00042 mM for 9,10-phenanthrenequinone [Kubata 2000]; 0.0008 mM for 4-nitrobenzaldehyde [Kubata 2000]; 0.0013 mM for prostaglandin H2 [Kubata 2000]; 0.0057 mM for testosterone [Kubata 2000]
Specific activity in Trypanosoma brucei: 0.86 µmol/min/mg [Kubata 2000]
Localisation in Trypanosoma brucei: cytosol [Kubata 2000, Okano 2002, Watanabe 2002]
Molecular weight in Trypanosoma brucei: 33000 Da (SDS-PAGE) [Kubata 2000]; 33000 Da [Watanabe 2002]
pH optimum in Trypanosoma brucei: 7 (assay at) [Kubata 2000, Okano 2002]
pH range in Trypanosoma brucei: 6-9 [Kubata 2000]
Temperature optimum in Trypanosoma brucei: 37 °C (assay at) [Kubata 2000, Okano 2002]
Temperature range in Trypanosoma brucei: 25-40 °C [Kubata 2000]
Crystal structure in Trypanosoma brucei: 10 mg/ml purified recombinant enzyme from 0.1 M HEPES/NaOH, pH 7.5, 2.0 M ammonium sulfate, 5% w/v PEG 400, and 0.5 M NADPH by hanging drop vapour diffusion method, 20°C, 3 weeks, X-ray diffraction structure determination at room temperature and analysis at 2.6 A resolution [Okano 2002]
Cloning in Trypanosoma brucei: expression in Escherichia coli [Kubata 2000]; expression in Escherichia coli strain BL21(DE3) as GST-fusion protein [Okano 2002]
Purification in Trypanosoma brucei: recombinant enzyme from Escherichia coli by GSH affinity chromatography, cleavage of the fusion protein glutathione S-tranferase by thrombin, and DEAE ion exchange chromatography [Okano 2002]
Names used in Trypanosoma brucei: enzyme belongs to the AKR aldo-keto reductase superfamily [Okano 2002, Watanabe 2002]; PGF2alpha synthase [Okano 2002, Watanabe 2002]; PGH 9-,11-endoperoxide reductase [Watanabe 2002]; PGH2 9-,11-endoperoxide reductase [Watanabe 2002]

Protein in Oryctolagus cuniculus: studied in [Wong 1982, Wong 1981, Reingold 1981, Watanabe 2002]
Natural substrates and products in Oryctolagus cuniculus: (5Z,13E)-(15S)-9alpha,15-dihydroxy-11-oxoprosta-5,13-dienoate + NADPH -> (5Z,13E)-(15S)-9alpha,11alpha,15-trihydroxyprosta-5,13-dienoate + NADP+ (transformation of endogenous prostaglandin D2 to prostaglandin F2alpha) [Wong 1982, Wong 1981]; prostaglandin D2 + NADPH + H+ -> prostaglandin 9alpha,11beta-F2 + NADP+ (product: product is involved in bronchial, vascular, and arterial smooth muscle contraction, product inhibits platelet aggregation and activates urinary excretion) [Watanabe 2002]; prostaglandin H2 + NADPH + H+ -> prostaglandin D2 + NADP+ [Watanabe 2002]
Substrates and products in Oryctolagus cuniculus: (5Z,13E)-(15S)-9alpha,15-dihydroxy-11-oxoprosta-5,13-dienoate + NADPH => (5Z,13E)-(15S)-9alpha,11alpha,15-trihydroxyprosta-5,13-dienoate + NADP+ [Wong 1982]; (5Z,13E)-(15S)-9alpha,15-dihydroxy-11-oxoprosta-5,13-dienoate + NADPH -> (5Z,13E)-(15S)-9alpha,11alpha,15-trihydroxyprosta-5,13-dienoate + NADP+ [Wong 1981, Reingold 1981]; 9,10-phenanthrenequinone + NADPH -> ? (i.e. PQ) [Watanabe 2002]; prostaglandin D2 + NADPH + H+ -> prostaglandin 9alpha,11beta-F2 + NADP+ (product: i.e. 11-epi PGF2alpha) [Watanabe 2002]; prostaglandin H2 + NADPH + H+ -> prostaglandin F2alpha + NADP+ (enzyme also shows PGH2 9-,11-endoperoxide reductase activity) [Watanabe 2002]
Cofactors in Oryctolagus cuniculus: NADH (less effective than NADPH) [Wong 1982, Reingold 1981]; NADPH (dependent on) [Watanabe 2002]
Activators (+) in Oryctolagus cuniculus: imidazole (in vitro stimulation of prostaglandin F2alpha and D2 production) [Reingold 1981]
Inhibitors (-) in Oryctolagus cuniculus: indomethacin (at 0.005 mg/ml in vivo inhibition of prostaglandin formation) [Reingold 1981]
KM in Oryctolagus cuniculus: 0.2 mM for Prostaglandin D2 [Wong 1982, Wong 1981, Reingold 1981]
Specific activity in Oryctolagus cuniculus: 0.0015 µmol/min/mg (prostaglandin D2 as substrate) [Wong 1982, Wong 1981]
Localisation in Oryctolagus cuniculus: cytoplasm [Wong 1981]; cytosol [Watanabe 2002]
Source tissue in Oryctolagus cuniculus: liver (liver-type isozyme) [Watanabe 2002]
Molecular weight in Oryctolagus cuniculus: 66000 Da (SDS-PAGE) [Wong 1982, Wong 1981]
pH optimum in Oryctolagus cuniculus: 7.5 [Wong 1982]; 7-7.5 [Wong 1981]
Temperature optimum in Oryctolagus cuniculus: 37 °C (assay at) [Reingold 1981]
Names used in Oryctolagus cuniculus: enzyme belongs to the AKR aldo-keto-reductase superfamily [Watanabe 2002]; PGD 11-ketoreductase [Watanabe 2002]; PGD2 11-ketoreductase [Watanabe 2002]; PGF synthase [Watanabe 2002]

Protein in Canis lupus familiaris: PGFS (Q5FYA7) [Kowalewski 2008, Gram 2013b]; studied in [Gram 2013a]
Natural substrates and products in Canis lupus familiaris: prostaglandin H2 + NADP+ -> prostaglandin F2alpha + NADPH + H+ [Gram 2013b]
Substrates and products in Canis lupus familiaris: no activity with prostaglandin E2 [Gram 2013a]; prostaglandin H2 + NADPH + H+ <=> prostaglandin F2alpha + NADP+ [Gram 2013a]; no activity towards prostaglandin E2 synthesis [Gram 2013b]
Cofactors in Canis lupus familiaris: NADP+ [Gram 2013b]
Function in Canis lupus familiaris: metabolism (availability of prostaglandins can be regulated by changes in 15-hydroxyprostaglandin dehydrogenase, HPGD, an enzyme that catabolizes prostaglandin E2 and prostaglandin F2alpha to their inactive metabolites 13,14-dihydro-15keto-PGF2alpha and 13,14-dihydro-15-keto prostaglandin E2 (PGEM)) [Gram 2013b]; physiological function (the utero/placental expression of PGFS (AKR1C3) is identified in the superficial uterine glands throughout gestation and in the trophoblast cells within the feto-maternal contact zone during placentation, suggesting a possible role for PGFS (AKR1C3) in the trophoblast invasion) [Gram 2013b]
Expression in Canis lupus familiaris: up-regulated (uterine expression of isoforms AKR1C3 is up-regulated post implantation and declines prepartum) [Gram 2013a]
Source tissue in Canis lupus familiaris: corpus luteum no or very low expression of prostaglandin F2alpha synthase synthase [Kowalewski 2008]; isoform AKR1C3 expression is weak or absent in luteal samples [Gram 2013a]; placenta (utero/placental expression of isoform AKR1C3 is found in the superficial uterine glands throughout gestation and in the trophoblast cells within the feto-maternal contact zone during placentation) [Gram 2013a]; uterus (uterine expression of isoforms AKR1C3 is up-regulated postimplantation and declines prepartum. Enzyme co-localizes with 15-prostaglandin dehydrogenase) [Gram 2013a]; quantitative enzyme expression analysis during pregnancy and prepartum [Gram 2013b]; trophoblast [Gram 2013b]; uterus (utero/placental expression of PGFS (AKR1C3) is identified in the superficial uterine glands throughout gestation and in the trophoblast cells within the feto-maternal contact zone during placentation. Colocalization of 15-hydroxyprostaglandin dehydrogenase (HPGD) with PGFS (AKR1C3) expression. Uterine PGFS (AKR1C3) is up-regulated postimplantation and declined prepartum) [Gram 2013b]
pH optimum in Canis lupus familiaris: 7.5 (assay at) [Gram 2013b]
Temperature optimum in Canis lupus familiaris: 37 °C (assay at) [Gram 2013b]
Cloning in Canis lupus familiaris: gene PGFS, quantitative expression analysis, recombinant expression of His-tagged canine-specific PGFS (AKR1C3) in Escherichia coli [Gram 2013b]
Purification in Canis lupus familiaris: recombinant His-tagged canine-specific PGFS (AKR1C3) from Escherichia coli [Gram 2013b]
Names used in Canis lupus familiaris: prostaglandin F2alpha-synthase [Gram 2013a, Gram 2013b]; AKR1C3 [Gram 2013b]; PGF2alpha-synthase [Gram 2013b]; PGFS [Gram 2013b]; prostaglandin F synthase (UniProt) [Gram 2013b]

Protein in Trypanosoma cruzi: Tc00.1047053511287.49 (Q4DJ07) [Moen 2015]; V5BT91 [Diaz-Viraque 2018]; Tc00.1047053508461.80 (Q4E4V7) [Garcia-Huertas 2017]
Natural substrates and products in Trypanosoma cruzi: (5Z,13E)-(15S)-9alpha,11alpha,15-trihydroxyprosta-5,13-dienoate + NADP+ -> (5Z,13E)-(15S)-9alpha,15-dihydroxy-11-oxoprosta-5,13-dienoate + NADPH + H+ [Moen 2015]
Cofactors in Trypanosoma cruzi: NADP+ (enzyme PGF is specific for NADP+. Structures of PGF with and without NADP+ and structural differences between the bound and the unbound state of the enzyme with regard to its cofactor) [Moen 2015]
Function in Trypanosoma cruzi: metabolism (enzyme PGF is involved in essential lipid metabolism pathways) [Moen 2015]; a loop with residues 188-196 in TrcrA.00019.a.B1 shows significant movement between the apoenzyme and holoenzyme. The Trypanosoma cruzi loop becomes ordered and a key interaction with one of the phosphates of NADP at Ser193 is likely to stabilize this region [Moen 2015]; physiological function (PGFS overexpressing parasites are less able to complete the infective cycle in cell culture infections and increase cardiac tissue parasitic load in infected mice. Parasites overexpressing the enzyme increase PGF2alpha synthesis from arachidonic acid and display increased susceptibility to benznidazole and nifurtimox but increased resistance to hydrogen peroxide) [Diaz-Viraque 2018]; physiological function (parasites overexpressing PGFS show alteration of enzymes associated with oxidative stress protection such as superoxide dismutase A and trypanothione reductase. Transfected parasites are approximately 2 times more susceptible to benznidazole and 10 times more susceptible to H2O2, and to genetic damage and oxidative stress. Transfected parasites are less infective than wild-type parasites and they show higher alteration in mitochondrial membrane potential and cell cycle after treatment with benznidazole) [Garcia-Huertas 2017]
Localisation in Trypanosoma cruzi: cytosol [Diaz-Viraque 2018]
Source tissue in Trypanosoma cruzi: amastigote [Diaz-Viraque 2018]; epimastigote [Diaz-Viraque 2018]
Crystal structure in Trypanosoma cruzi: purified recombinant apoenzyme or enzyme with bound cofactor NADP+, mixing of 20 mg/ml protein in 25 mM Tris pH 8.0, 200 mM NaCl, 1% v/v glycerol, 1 mM TCEP with reservoir solution. For the apoenzyme, the reservoir solution contains 0.1 M MES-imidazole, pH 6.5, 10% PEG 20 000, 20% PEG 550 MME, 0.02 M glutamic acid, glycine, serine, alanine, and lysine, and for the cofactor complexed enzyme, it contains 0.2 M ammonium acetate, 0.1 M Bis-Tris pH 5.5, 25% PEG 3350, cryoprotectant is 15% ethylene glycol, 16°C, 2-4 weeks, X-ray diffraction structure determination and analysis at 1.25 A and 2.6 A resolution, respectively, molecular replacement [Moen 2015]
Cloning in Trypanosoma cruzi: gene Tc00.1047053511287.49, recombinant expression of N-terminally His6-tagged enzyme in Escherichia coli strain BL21(DE3) [Moen 2015]; expression in Escherichia coli [Diaz-Viraque 2018]
Purification in Trypanosoma cruzi: recombinant N-terminally His6-tagged enzyme from Escherichia coli strain BL21(DE3) by nickel affinity chromatography and gel filtration followed by a polyether sulfon concentration [Moen 2015]
Application in Trypanosoma cruzi: medicine (mice infected with PGFS overexpressing parasites show an early parasitemia peak and higher heart muscle parasitic load) [Diaz-Viraque 2018]
Names used in Trypanosoma cruzi: PGF [Moen 2015]; prostaglandin F synthase [Moen 2015]; Tc00.1047053511287.49 [Moen 2015]; TrcrA.00019.a.B1 [Moen 2015]; TCDM_00059 [Diaz-Viraque 2018]; Tc00.1047053508461.80 [Garcia-Huertas 2017]

Protein in Ovis aries: studied in [Watanabe 2002]
Natural substrates and products in Ovis aries: prostaglandin H2 + NADPH + H+ -> prostaglandin F2alpha + NADP+ [Watanabe 2002]
Substrates and products in Ovis aries: enzyme shows no prostaglandin D2 11-ketoreductase activity, and no glutathione S-transferase activity, although it is similar to the glutathione S-transferase [Watanabe 2002]
Cofactors in Ovis aries: NADPH (dependent on) [Watanabe 2002]
Activators (+) in Ovis aries: GSH (dependent on) [Watanabe 2002]; 4fold activation by heat treatment [Watanabe 2002]
Localisation in Ovis aries: membrane (associated) [Watanabe 2002]; microsome [Watanabe 2002]
Source tissue in Ovis aries: seminal vesicle [Watanabe 2002]
Subunits in Ovis aries: monomer (1 * 16000) [Watanabe 2002]
Molecular weight in Ovis aries: 16000 Da (1 * 16000) [Watanabe 2002]; 17000 Da [Watanabe 2002]
Names used in Ovis aries: PG endoperoxide reductase [Watanabe 2002]; PGH 9-,11-endoperoxide reductase [Watanabe 2002]; PGH2 9-,11-endoperoxide reductase [Watanabe 2002]

References:
[Suzuki-Yamamoto 2000] Suzuki-Yamamoto, T.; Toida, K.; Tsuruo, Y.; Watanabe, K.; Ishimura, K. Immunocytochemical localization of lung-type prostaglandin F synthase in the rat spinal cord (2000), Brain Res., 877, 391-395.
[Kubata 2000] Kubata, B.K.; Duszenko, M.; Kabututu, Z.; Rawer, M.; Szallies, A.; Fujimori, K.; Inui, T.; Nozaki, T.; Yamashita, K.; Horii, T.; Urade, Y.; Hayaishi, O. Identification of a novel prostaglandin F2.alpha. synthase in Trypanosoma brucei (2000), J. Exp. Med., 192, 1327-1337.
[Goh 1987] Goh, Y.; Urade, Y.; Fujimoto, N.; Hayaishi, O. Content and formation of prostaglandins and distribution of prostaglandin-related enzyme activities in the rat ocular system (1987), Biochim. Biophys. Acta, 921, 302-311.
[Wong 1982] Wong, P.Y.K. Purification of PGD2 11-ketoreductase from rabbit liver (1982), Methods Enzymol., 86, 117-125.
[Wong 1981] Wong, P.Y.K. Purification and partial characterization of prostaglandin D2 11-keto reductase in rabbit liver (1981), Biochim. Biophys. Acta, 659, 169-178.
[Reingold 1981] Reingold, D.F.; Kawasaki, A.; Needleman, P. A novel prostaglandin 11-keto reductase found in rabbit liver (1981), Biochim. Biophys. Acta, 659, 179-188.
[Watanabe 1981] Watanabe, K.; Shimizu, T.; Hayaishi, O. Enzymic conversion of prostaglandin D2 to F2alpha in the rat lung (1981), Biochem. Int., 2, 603-610.
[Nakashima 2003] Nakashima, K.; Ueno, N.; Kamei, D.; Tanioka, T.; Nakatani, Y.; Murakami, M.; Kudo, I. Coupling between cyclooxygenases and prostaglandin F(2alpha) synthase. Detection of an inducible, glutathione-activated, membrane-bound prostaglandin F2alpha-synthetic activity (2003), Biochim. Biophys. Acta, 1633, 96-105.
[Suzuki-Yamamoto 2003] Suzuki-Yamamoto, T.; Toida, K.; Watanabe, K.; Ishimura, K. Immunocytochemical localization of prostaglandin F synthase II in the rat spinal cord (2003), Brain Res., 969, 27-35.
[Okano 2002] Okano, Y.; Inoue, T.; Kubata, B.K.; Kabututu, Z.; Urade, Y.; Matsumura, H.; Kai, Y. Crystallization and preliminary X-ray crystallographic studies of Trypanosoma brucei prostaglandin F2 alpha synthase (2002), J. Biochem., 132, 859-861.
[Watanabe 2002] Watanabe, K. Prostaglandin F synthase (2002), Prostaglandins, 68-69, 401-407.
[Franczak 2004] Franczak, A.; Woclawek-Potocka, I.; Oponowicz, A.; Kurowicka, B.; Kotwica, G. Oxytocin stimulates prostaglandin F2alpha secretion and prostaglandin F synthase protein expression in porcine myometrial tissue (2004), Reprod. Biol., 4, 177-184.
[Waclawik 2006] Waclawik, A.; Rivero-Muller, A.; Blitek, A.; Kaczmarek, M.M.; Brokken, L.J.; Watanabe, K.; Rahman, N.A.; Ziecik, A.J. Molecular cloning and spatiotemporal expression of prostaglandin F synthase and microsomal prostaglandin E synthase-1 in porcine endometrium (2006), Endocrinology, 147, 210-221.
[Kowalewski 2008] Kowalewski, M.P.; Mutembei, H.M.; Hoffmann, B. Canine prostaglandin F2alpha receptor (FP) and prostaglandin F2alpha synthase (PGFS): Molecular cloning and expression in the corpus luteum (2008), Anim. Reprod. Sci., 107, 161-175.
[Moriuchi 2008] Moriuchi, H.; Koda, N.; Okuda-Ashitaka, E.; Daiyasu, H.; Ogasawara, K.; Toh, H.; Ito, S.; Woodward, D.F.; Watanabe, K. Molecular characterization of a novel type of prostamide/prostaglandin F synthase, belonging to the thioredoxin-like superfamily (2008), J. Biol. Chem., 283, 792-801.
[Waclawik 2007] Waclawik, A.; Ziecik, A.J. Differential expression of prostaglandin (PG) synthesis enzymes in conceptus during peri-implantation period and endometrial expression of carbonyl reductase/PG 9-ketoreductase in the pig (2007), J. Endocrinol., 194, 499-510.
[Wasielak 2008] Wasielak, M.; Glowacz, M.; Kaminska, K.; Waclawik, A.; Bogacki, M. The influence of embryo presence on prostaglandins synthesis and prostaglandin E2 and F2alpha content in corpora lutea during periimplantation period in the pig (2008), Mol. Reprod. Dev., 75, 1208-1216.
[Suzuki-Yamamoto 2009] Suzuki-Yamamoto, T.; Toida, K.; Sugimoto, Y.; Ishimura, K. Colocalization of prostaglandin F2alpha receptor FP and prostaglandin F synthase-I in the spinal cord (2009), J. Lipid Res., 50, 1996-2003.
[Wasielak 2009] Wasielak, M.; Kaminska, K.; Bogacki, M. Effect of the conceptus on uterine prostaglandin-F2alpha and prostaglandin-E2 release and synthesis during the periimplantation period in the pig (2009), Reprod. Fertil. Dev., 21, 709-717.
[Gram 2013a] Gram, A.; Buechler, U.; Boos, A.; Hoffmann, B.; Kowalewski, M.P. Biosynthesis and degradation of canine placental prostaglandins: prepartum changes in expression and function of prostaglandin F2alpha-synthase (PGFS, AKR1C3) and 15-prostaglandin dehydrogenase (2013), Biol. Reprod., 89, 002.
[Moen 2015] Moen, S.O.; Fairman, J.W.; Barnes, S.R.; Sullivan, A.; Nakazawa-Hewitt, S.; Van Voorhis, W.C.; Staker, B.L.; Lorimer, D.D.; Myler, P.J.; Edwards, T.E. Structures of prostaglandin F synthase from the protozoa Leishmania major and Trypanosoma cruzi with NADP (2015), Acta Crystallogr. Sect. F, 71, 609-614.
[Gram 2013b] Gram, A.; Buechler, U.; Boos, A.; Hoffmann, B.; Kowalewski, M.P. Biosynthesis and degradation of canine placental prostaglandins: prepartum changes in expression and function of prostaglandin F2?-synthase (PGFS, AKR1C3) and 15-hydroxyprostaglandin dehydrogenase (HPGD) (2013), Biol. Reprod., 89, 2-2.
[Grzesiak 2017] Grzesiak, M.; Knapczyk-Stwora, K.; Slomczynska, M. The impact of flutamide on prostaglandin F2alpha synthase and prostaglandin F2alpha receptor expression, and prostaglandin F2alpha concentration in the porcine corpus luteum of pregnancy (2017), Domest. Anim. Endocrinol., 59, 81-89.
[Diaz-Viraque 2018] Diaz-Viraque, F.; Chiribao, M.L.; Trochine, A.; Gonzalez-Herrera, F.; Castillo, C.; Liempi, A.; Kemmerling, U.; Maya, J.D.; Robello, C. Old yellow enzyme from Trypanosoma cruzi exhibits in vivo prostaglandin F2alpha synthase activity and has a key role in parasite infection and drug susceptibility (2018), Front. Immunol., 9, 456 .
[Garcia-Huertas 2017] Garcia-Huertas, P.; Mejia-Jaramillo, A.M.; Machado, C.R.; Guimaraes, A.C.; Triana-Chavez, O. Prostaglandin F2alpha synthase in Trypanosoma cruzi plays critical roles in oxidative stress and susceptibility to benznidazole (2017), R. Soc. Open Sci., 4, 170773 .